BCL2-BCL2L11 complex
Homo sapiens, CORUM

The pro-apoptotic proteins BIM and BAX interact with the specific anti-apoptotic BCL2 protein. Treatment with ABT-199 (venetoclax) displaced BAX and BIM from BCL-2, subsequently leading to BAK activation and apoptosis (PMID: 31601689).

Synonyms: BCL2-BIM complex
Functions: regulation of apoptotic process
Drugs: The BCL-2-specific inhibitor, ABT-199 (venetoclax) has exhibited remarkable clinical activity in nearly all cases of chronic lymphocytic leukemia. In contrast, responses are usually much less in diffuse large B-cell lymphoma (DLBCL), despite high level expression of BCL-2 in over 40% of cases, indicating that co-expression of related anti-apoptotic BCL-2 family proteins may limit the activity of ABT-199 (PMID: 31601689). Venetoclax spares platelets but retains the ability to promote apoptosis in malignant cells dependent on BCL2. It competes with pro-apoptotic BH3 motifs for BCL2 binding, releasing pro-apoptotic proteins and allowing apoptosis in cells primed for death. It is among the first approved small molecule cancer therapeutics that directly blocks a protein-protein interaction (PMID: 31160589).
Cell line: RIVA, U2932 and OCI-LY1 cells
Purification: western blot
Reference: PMID 31601689

Subunits (2):
- BCL2L11 (BCL2 like 11): Bcl-2-like protein 11
- BCL2 (BCL2 apoptosis regulator): Apoptosis regulator Bcl-2
